belnacasan
Gallus gallus, Comparative Toxicogenomics Database, MeSH C520022

Interactions in context:
- belnacasan inhibits the reaction [bisphenol A promotes the reaction [Selenium deficiency results in increased expression of ASIC1 mRNA]] (PMID 39095152)
- belnacasan inhibits the reaction [Selenium deficiency promotes the reaction [bisphenol A results in increased expression of ASIC1 mRNA]] (PMID 39095152)
- belnacasan affects the reaction [[Selenium deficiency co-treated with bisphenol A] results in increased expression of ATF4 protein] (PMID 39095152)
- belnacasan inhibits the reaction [bisphenol A promotes the reaction [Selenium deficiency results in increased expression of CASP1 mRNA]] (PMID 39095152)
- belnacasan inhibits the reaction [bisphenol A promotes the reaction [Selenium deficiency results in increased expression of CASP1 protein]] (PMID 39095152)
- belnacasan inhibits the reaction [Selenium deficiency promotes the reaction [bisphenol A results in increased expression of CASP1 mRNA]] (PMID 39095152)
- belnacasan inhibits the reaction [Selenium deficiency promotes the reaction [bisphenol A results in increased expression of CASP1 protein]] (PMID 39095152)
- belnacasan affects the reaction [bisphenol A promotes the reaction [Selenium deficiency results in increased expression of DDIT3 protein]] (PMID 39095152)
- belnacasan affects the reaction [Selenium deficiency promotes the reaction [bisphenol A results in increased expression of DDIT3 protein]] (PMID 39095152)
- belnacasan affects the reaction [[bisphenol A co-treated with Selenium deficiency] results in increased expression of EIF2S1 mRNA] (PMID 39095152)
- belnacasan inhibits the reaction [[bisphenol A co-treated with Selenium deficiency] results in increased expression of ERN1 protein] (PMID 39095152)
- belnacasan inhibits the reaction [bisphenol A promotes the reaction [Selenium deficiency results in increased expression of GSDMD protein]] (PMID 39095152)
- belnacasan inhibits the reaction [Selenium deficiency promotes the reaction [bisphenol A results in increased expression of GSDMD protein]] (PMID 39095152)
- belnacasan affects the reaction [[bisphenol A co-treated with Selenium deficiency] results in increased expression of HSPA5 protein] (PMID 39095152)
- belnacasan affects the reaction [bisphenol A promotes the reaction [Selenium deficiency results in increased expression of HSPA5 mRNA]] (PMID 39095152)
- belnacasan affects the reaction [Selenium deficiency promotes the reaction [bisphenol A results in increased expression of HSPA5 mRNA]] (PMID 39095152)
- belnacasan inhibits the reaction [bisphenol A promotes the reaction [Selenium deficiency results in increased expression of IL18 mRNA]] (PMID 39095152)
- belnacasan inhibits the reaction [bisphenol A promotes the reaction [Selenium deficiency results in increased expression of IL18 protein]] (PMID 39095152)
- belnacasan inhibits the reaction [Selenium deficiency promotes the reaction [bisphenol A results in increased expression of IL18 mRNA]] (PMID 39095152)
- belnacasan inhibits the reaction [Selenium deficiency promotes the reaction [bisphenol A results in increased expression of IL18 protein]] (PMID 39095152)
- belnacasan inhibits the reaction [bisphenol A promotes the reaction [Selenium deficiency results in increased expression of IL1B mRNA]] (PMID 39095152)
- belnacasan inhibits the reaction [bisphenol A promotes the reaction [Selenium deficiency results in increased expression of IL1B protein]] (PMID 39095152)
- belnacasan inhibits the reaction [Selenium deficiency promotes the reaction [bisphenol A results in increased expression of IL1B mRNA]] (PMID 39095152)
- belnacasan inhibits the reaction [Selenium deficiency promotes the reaction [bisphenol A results in increased expression of IL1B protein]] (PMID 39095152)
- belnacasan inhibits the reaction [bisphenol A promotes the reaction [Selenium deficiency results in increased expression of NLRP3 mRNA]] (PMID 39095152)
- belnacasan inhibits the reaction [bisphenol A promotes the reaction [Selenium deficiency results in increased expression of NLRP3 protein]] (PMID 39095152)
- belnacasan inhibits the reaction [Selenium deficiency promotes the reaction [bisphenol A results in increased expression of NLRP3 mRNA]] (PMID 39095152)
- belnacasan inhibits the reaction [Selenium deficiency promotes the reaction [bisphenol A results in increased expression of NLRP3 protein]] (PMID 39095152)
